Biosynthesis of siderophore group nonribosomal peptides (pathway)

ModelSEED model template for archaea, version 6. Each reaction is followed by the functional roles that bring it into a model.

Chorismate <=> Isochorismate (rxn01258; conditional)
  requires: Menaquinone-specific isochorismate synthase (EC 5.4.4.2) OR Isochorismate synthase (EC 5.4.4.2) of siderophore biosynthesis OR Isochorismate synthase (EC 5.4.4.2) OR Phylloquinone-specific isochorismate synthase (EC 5.4.4.2) OR Isochorismate synthase (EC 5.4.4.2) [bacillibactin] siderophore OR Isochorismate synthase (EC 5.4.4.2) [enterobactin] siderophore OR Isochorismate synthase (EC 5.4.4.2) [pyochelin] siderophore
H2O + Isochorismate => Pyruvate + 2,3-Dihydroxy-2,3-dihydrobenzoate (rxn02177; conditional)
  requires: Isochorismatase (EC 3.3.2.1) [enterobactin] siderophore OR Isochorismatase (EC 3.3.2.1) OR Isochorismatase (EC 3.3.2.1) of siderophore biosynthesis OR Isochorismatase (EC 3.3.2.1) [bacillibactin] siderophore
NAD + 2,3-Dihydroxy-2,3-dihydrobenzoate => NADH + H+ + 2,3-Dihydroxybenzoate (rxn01094; conditional)
  requires: 2,3-dihydro-2,3-dihydroxybenzoate dehydrogenase (EC 1.3.1.28) [enterobactin] siderophore OR 2,3-dihydro-2,3-dihydroxybenzoate dehydrogenase (EC 1.3.1.28) OR 2,3-dihydro-2,3-dihydroxybenzoate dehydrogenase (EC 1.3.1.28) [bacillibactin] siderophore
Isochorismate => Pyruvate + SALC (rxn04454; conditional)
  requires: Spore photoproduct lyase (EC 4.1.99.-)